# cytochrome P450 StaP
KEGG ortholog K20078
Symbol: staP
EC: 1.13.12.-

[Reactions catalysed]
Chromopyrrolate + 2 Oxygen + 2 NADH + 3 H+ <=> K-252c + 2 CO2 + 3 H2O + 2 NAD+ (R11121)

[Pathways]
Staurosporine biosynthesis (map00404)
Metabolic pathways (map01100)
Biosynthesis of secondary metabolites (map01110)

[Modules]
Staurosporine biosynthesis, tryptophan => staurosporine (M00805)

[Cross-references]
COG: COG2124

[References]
Makino M et al. Crystal structures and catalytic mechanism of cytochrome P450 StaP that produces the indolocarbazole skeleton. Proc Natl Acad Sci U S A 104:11591-6 (2007) doi:10.1073/pnas.0702946104
